Reaction: UDPglucose + Steviol <-> UDP + 19-O-beta-Glucopyranosyl-steviol (SABIO-RK)

Stevia rebaudiana: Hexosyltransferases (EC 2.4.1), UGT74G1 (Q6VAA6). Source: Functional genomics uncovers three glucosyltransferases involved in the synthesis of the major sweet glucosides of Stevia rebaudiana (PMID 15610349).
  UDPglucose + Steviol => 19-O-beta-Glucopyranosyl-steviol + UDP; tissue leaf